OPC6-3-hydroxyacyl-CoA (cpd22983) in ModelSEED biochemistry

formula C37H56N7O19P3S, charge -4, mass 1031.0; SMILES CC/C=C\C[C@@H]1C(=O)CC[C@@H]1CCC[C@H](O)CC(=O)SCCNC(=O)CCNC(=O)[C@H](O)C(C)(C)COP(=O)([O-])OP(=O)([O-])OC[C@H]1O[C@@H](n2cnc3c(N)ncnc32)[C@H](O)[C@@H]1OP(=O)([O-])[O-]; InChIKey OMDQVIUYDJAWHX-QHZCMHFTSA-J

Synonyms: 3-oxo-2-(cis-2'-pentenyl)-cyclopentane-1-(3R-hydroxyhexanoyl)-CoA

MetaCyc CPD-11523

Consumed in:
- NAD + OPC6-3-hydroxyacyl-CoA <=> NADH + H+ + OPC6-3-ketoacyl-CoA (rxn21065, EC 1.1.1.35)
- OPC6-3-hydroxyacyl-CoA <=> H2O + OPC6-trans-2-enoyl-CoA (rxn21067, EC 4.2.1.17)